A compound

Properties:
Formula: C21H20O11
Exact mass: 448.1006
Mol weight: 448.38

Reactions:
Kaempferol + UDP-alpha-D-galactose <=> this compound + UDP (R06808, EC 2.4.1.234)
this compound + UDP-glucose <=> Kaempferol 3-O-beta-D-glucosylgalactoside + UDP (R08128, EC 2.4.1.-)

Pathways:
Flavone and flavonol biosynthesis (map00944)
Biosynthesis of secondary metabolites (map01110)

Classification:
Lipids > PK  Polyketides > PK12 Flavonoids > PK1211 Flavones and Flavonols
Phytochemical compounds > Flavonoids > Flavonoids > Flavonols
Glycosides > O-glycosides > Flavonoid glycosides > Flavones and flavonols
Dietary phytochemicals [br08012.html] > Flavonoids

The compound described above: Kaempferol-3-O-galactoside
KEGG compound C12626
Also called: Kaempferol 3-O-beta-D-galactoside; Trifolin

Cross-references:
CAS: 23627-87-4
PubChem: 583016
LIPIDMAPS: LMPK12111663
KNApSAcK: C00005137
NIKKAJI: J16.943I
